Mitogen-activated protein kinase (MAPK) signaling pathways in model fungi
Mitogen-Activated Protein Kinase Phosphatases (MKPs) in Fungal Signaling: Conservation, Function, and Regulation. Gema González-Rubio, et al. Int J Mol Sci. 2019 Apr;20(7):1709. PMC6479966, F1

Mitogen-activated protein kinase (MAPK) signaling pathways in model fungi. At the uppermost left side, a schematic view of a MAPK pathway with the components of the MAPK module in blue and the MAP kinase phosphatase (MKP) in red. On the right side (head level), the major MAPK pathways described in fungi, Cell Wall Integrity (CWI), mating/filamentous growth and High Osmolarity Glycerol (HOG), and the stimuli that trigger their activation. The equivalent MAPK pathways are shown for the budding yeast Saccharomyces cerevisiae (A), the fission yeast Schizosaccharomyces pombe (B), and the dimorphic yeast Candida albicans (C). The same code of colors is shown in all cases, as indicated above.

Candidate Homo sapiens genes, from OCR of the figure and alias matching: FGFR3, MAPK12, MAP2K1, MAP3K1, MAPK14, MAPK1, MAP2K2, MAPK8, MAPK13, PEX19, MAPK3, MAPK11, MAPK9, MAPK10
